# GlpR regulon

Organism: Klebsiella pneumoniae subsp. pneumoniae MGH 78578
Source: RegPrecise 3
Regulator type: Transcription factor
Regulation mode: repressor
Size: 11 genes in 6 operons
Method: comparative genomics reconstruction; positions are relative to the first gene's start codon

Regulated operons:
- glpR. Site: TGGGCGAAAACGCGCA at -68 (score 4). Genes: glpR (KPN_03789): glycerol-3-phosphate regulon repressor.
- glpF-glpK. Sites: GGCGCGAAAACGCTCA at -162 (score 4.1); TGCTCGTTAACGATAA at -99 (score 5.2). Genes: glpF (KPN_04010): glycerol uptake facilitator protein; glpK (KPN_04011): glycerol kinase.
- glpE-glpG. Site: TGCTCGATATCGCTCA at -167 (score 4.9). Genes: glpE (KPN_03791): thiosulfate sulfurtransferase; glpG (KPN_03790): membrane protein GlpG.
- glpD. Site: TGAGCGATATCGAGCA at -53 (score 4.8). Genes: glpD (KPN_03792): aerobic glycerol-3-phosphate dehydrogenase.
- glpT-glpQ. Site: TGTTTGATTTCGAGCA at -217 (score 4.3). Genes: glpT (KPN_02646): glycerol-3-phosphate transporter; glpQ (KPN_02645): glycerophosphoryl diester phosphodiesterase.
- glpA-glpB-glpC. Site: TGCTCGAAATCAAACA at -70 (score 5.1). Genes: glpA (KPN_02647): anaerobic glycerol-3-phosphate dehydrogenase subunit A; glpB (KPN_02648): anaerobic glycerol-3-phosphate dehydrogenase subunit B; glpC (KPN_02649): anaerobic glycerol-3-phosphate dehydrogenase subunit C.

Biological process: Glycerol utilization
Effector: Glycerol 3-phosphate
Regulator family: DeoR
Regulator locus tag: KPN_03789
Regulog: GlpR - Enterobacteriales
